MNXR189471: donor:hydrogen-peroxide oxidoreductase

Reaction: AH2 (MNXM1102421) + H2O2 (MNXM732620) = A (MNXM35) + 2 H2O (WATER)
Not balanced or not checked.

The same reaction in each source database:
- ModelSEED rxn14265 (donor:hydrogen-peroxide oxidoreductase): H2O2 + AH2 = 2 H2O + A
